One subsystem of iIS312_Epimastigote, a genome-scale metabolic model of Trypanosoma cruzi Dm28c: 2 reactions and 2 genes.

1. Glutamate-5-semialdehyde dehydrogenase, EC 1.2.1.41
   L-Glutamate 5-phosphate + H+ + NADPH ⇌ L-Glutamate 5-semialdehyde + NADP+ + Phosphate  (cytosol)
   Genes: TCDM_02659

2. Agmatinase, EC 3.5.3.11
   Agmatine + H2O → Putrescine + Urea  (cytosol)
   Genes: TCDM_10701

Genes: TCDM_02659, TCDM_10701

Subsystem: *Urea Cycle